Hydroxymalonyl-ACP (cpd36181) in ModelSEED biochemistry

formula C17H27N2O12PR2S, charge -1; SMILES *[NH2+][C@@H](COP(=O)([O-])OCC(C)(C)[C@@H](O)C(=O)NCCC(=O)NCCSC(=O)[C@H](O)C(=O)[O-])C(*)=O

Synonyms: a (2R)-2-hydroxymalonyl-[acp]

MetaCyc Hydroxymalonyl-ACP

Formed in:
- H2O + FAD + 2-hydroxy-3-oxopropanoyl-ACP <=> H+ + FADH2 + Hydroxymalonyl-ACP (rxn41821, EC 1.2.98.-)
Consumed in:
- 8 NADPH + O2 + L-Alanine + L-Serine + 12 H+ + Malonyl-CoA + L-Asparagine + Albizziin + Fatty-Acids + Polyketide-ACP-Proteins + Hydroxymalonyl-ACP + Aminomalonyl-PCP <=> 9 H2O + 8 NADP + CoA + 2 CO2 + 2 ACP + proto-zwittermicin A-L-alaninyl-[PKS] (rxn45823)
- S-Adenosyl-L-methionine + Hydroxymalonyl-ACP <=> S-Adenosyl-homocysteine + H+ + a (2R)-2-methoxymalonyl-[acp] (rxn57984)